Kinetic measurements of one enzymatic reaction
Escherichia coli: enzyme, potE (P0AAF1). Source: Excretion of putrescine by the putrescine-ornithine antiporter encoded by the potE gene of Escherichia coli (PMID 1584788).
  - forward direction; pH 8, 22 °C; Km(Putrescine) 7.3e-05 M, concentration(unknown compound) 0.5 mg/ml, Vmax 1.367e-08 mol s^-1 g^-1, concentration(Putrescine) 0 to 0.0002 M
  - forward direction; inhibited by Ornithine; rate law Inhibition; pH 8, 22 °C; concentration(Putrescine) 0 to 0.0002 M, concentration(Ornithine) 0 to 0.001 M, Ki(Ornithine) 0.000208 M, concentration(unknown compound) 0.5 mg/ml
  - forward direction; inhibited by Lysine; rate law Inhibition; pH 8, 22 °C; concentration(unknown compound) 0.5 mg/ml, concentration(Putrescine) 0 to 0.0002 M, concentration(Lysine) 0 to 0.002 M, Ki(Lysine) 0.00126 M
Homo sapiens: enzyme, SLC22A2 (O15244). Source: OCT2 and MATE1 provide bidirectional agmatine transport (PMID 21128598).
  - forward direction

Reaction: Putrescine <-> Putrescine (SABIO-RK)